A lipid-related gene of Homo sapiens (LIPID MAPS Proteome Database).

EC Number: 2.7.1.107
Summary: This gene encodes a member of the diacylglycerol kinase (DGK) enzyme family. Members of this family are involved in regulating intracellular concentrations of diacylglycerol and phosphatidic acid. Variation in this gene has been associated with bipolar disorder. Alternatively spliced transcript variants have been identified. [provided by RefSeq, Jul 2014]
Catalytic Activity: ATP + 1,2-diacyl-sn-glycerol = ADP + 1,2- diacyl-sn-glycerol 3-phosphate.
Function: Phosphorylates diacylglycerol (DAG) to generate phosphatidic acid (PA). Plays a key role in promoting cell growth. Activates the Ras/B-Raf/C-Raf/MEK/ERK signaling pathway induced by EGF. Regulates the recruitment of RAF1 and BRAF from cytoplasm to membranes and their heterodimerization.
Ptm: Phosphorylated; does not inhibit catalytic activity.
Similarity: Belongs to the eukaryotic diacylglycerol kinase family.
Similarity: Contains 1 DAGKc domain. {ECO
Similarity: Contains 1 PH domain. {ECO
Similarity: Contains 1 SAM (sterile alpha motif) domain.
Similarity: Contains 2 phorbol-ester/DAG-type zinc fingers.
Subcellular Location: Cytoplasm. Cell membrane. Note=Translocated from the cytoplasm to endosomes in response to stress stimuli. Isoform 2 is rapidly relocated back to the cytoplasm upon removal of stress stimuli, whereas isoform 1 exhibits sustained endosomal association. Translocates from the cytoplasm to the cell membrane in the presence of active GTP-bound form of HRAS.
Subunit: Isoform 1 forms homooligomers through the SAM domain. Isoform 1 is also able to form heterooligomers with SAM domain- containing isoforms of DGKD. Oligomerization of isoform 1 inhibits its catalytic activity. Interacts with RAF1 and BRAF.
Tissue Specificity: Isoform 2 is ubiquitously expressed. Isoform 1 is expressed only in testis, kidney and colon.
KEGG pathways: Glycerolipid metabolism; Glycerophospholipid metabolism; Metabolic pathways
Reactome pathways: GPCR downstream signaling
GO function: ATP binding (IEA); diacylglycerol kinase activity (IMP); metal ion binding (IEA); NAD+ kinase activity (IEA)
GO process: blood coagulation (TAS); intracellular signal transduction (IEA); platelet activation (TAS); protein kinase C-activating G-protein coupled receptor signaling pathway (IMP); protein oligomerization (IMP)
GO component: cytoplasm (IDA); endosome (IDA); nuclear membrane (IDA); nucleus (IDA); plasma membrane (TAS)
Domains: ATP-NAD kinase-like domain; Diacylglycerol kinase, accessory domain; Diacylglycerol kinase, catalytic domain; Pleckstrin homology domain; Pleckstrin homology-like domain; Protein kinase C-like, phorbol ester/diacylglycerol-binding domain; Sterile alpha motif domain; Sterile alpha motif, type 2; Sterile alpha motif/pointed domain

Together, these records describe DGKH, diacylglycerol kinase, eta (Homo sapiens).